[alpha-D-Glu-(1->6)]3-alpha-D,D-Hep-(1->3)-beta-L-Fuc-(1->3)-alpha-D-GlcNAc-diphospho-ditrans,octacis-undecaprenol (cpd47301) in ModelSEED biochemistry

formula C94H155NO37P2, charge -2, mass 1953.19; SMILES CC(=O)N[C@H]1[C@@H](OP(=O)([O-])OP(=O)([O-])OC/C=C(/C)CC/C=C(/C)CC/C=C(/C)CC/C=C(/C)CC/C=C(/C)CC/C=C(/C)CC/C=C(/C)CC/C=C(/C)CC/C=C(\C)CC/C=C(\C)CCC=C(C)C)O[C@H](CO)[C@@H](O)[C@@H]1O[C@H]1O[C@@H](C)[C@@H](O)[C@@H](O[C@H]2O[C@H]([C@@H](CO)O[C@H]3O[C@H](CO[C@H]4O[C@H](CO[C@H]5O[C@H](CO)[C@@H](O)[C@H](O)[C@H]5O)[C@@H](O)[C@H](O)[C@H]4O)[C@@H](O)[C@H](O)[C@H]3O)[C@@H](O)[C@H](O)[C@@H]2O)[C@@H]1O; InChIKey LZCNYKMRTRZJLZ-YHGWDBGISA-L

MetaCyc CPD2DNV-27

Formed in:
- UDP-glucose + [alpha-D-Glu-(1->6)]2-alpha-D,D-Hep-(1->3)-beta-L-Fuc-(1->3)-alpha-D-GlcNAc-diphospho-ditrans,octacis-undecaprenol <=> UDP + H+ + [alpha-D-Glu-(1->6)]3-alpha-D,D-Hep-(1->3)-beta-L-Fuc-(1->3)-alpha-D-GlcNAc-diphospho-ditrans,octacis-undecaprenol (rxn58401)
Consumed in:
- UDP-glucose + [alpha-D-Glu-(1->6)]3-alpha-D,D-Hep-(1->3)-beta-L-Fuc-(1->3)-alpha-D-GlcNAc-diphospho-ditrans,octacis-undecaprenol <=> UDP + H+ + alpha-D-Glu-(1->3)-[alpha-D-Glu-(1->6)]3-alpha-D,D-Hep-(1->3)-beta-L-Fuc-(1->3)-alpha-D-GlcNAc-diphospho-ditrans,octacis-undecaprenol (rxn60459)